MATK: pathway-derived functional interactions
Reactome functional interaction network. Organism: Homo sapiens.

MATK acts on [activation] MAPK1, MAPK3.
MATK is acted on by [activation] KIT, KITLG.
MATK is functionally linked, without direction, to [same complex, shared input] BTC, EGF, EGFR, ERBB2, ERBB3, ERBB4, EREG, HBEGF, NGF, NRG1, NRG2, NRG4, NTRK1.